Schematic overview of the proposed mechanisms of HMGB1 release and its biological activity after acute stroke
DAMP Signaling is a Key Pathway Inducing Immune Modulation after Brain Injury. Arthur Liesz, et al. J Neurosci. 2015 Jan 14;35(2):583-598. PMC4293412, F8

Schematic overview of the proposed mechanisms of HMGB1 release and its biological activity after acute stroke. A, After acute vessel occlusion, cells of the hypoperfused territory become necrotic and release HMGB1 from its nuclear localization. Between 2 and 24 h after ischemia onset, the (C23-C45) disulphide “cytokine HMGB1” becomes the predominant HMGB1 isoform. B, Differential effects of HMGB1 in the spleen (left) and bone marrow (right) in the acute phase (<24 h) after stroke. Splenic monocytes are activated via a RAGE-dependent pathway, producing increased amounts of proinflammatory cytokines. In the bone marrow, HMGB1 induces proliferation of immature monocytes and their release to the circulation. C, The expanded population of (bone marrow-derived) immature monocytes has features of myeloid-derived suppressor cells, which inhibit lymphocyte activation via arginase (ARG1) secretion and might induce lymphocyte apoptosis. Splenic and circulating APCs have an “exhausted” phenotype characterized by reduced MHC-II expression and decreased cytokine production upon stimulation. Inadequate costimualtory signaling to lymphocyte induces T-cell dysfunction and might lead to apoptosis. Additionally, increased catecholamine levels in the subacute phase after stroke result in impaired monocyte function and lymphocyte reduction probably independent of HMGB1-RAGE signaling.

Candidate Homo sapiens genes, from OCR of the figure and alias matching: HMGB1, SCGB2A2, AGER, MOK, TNF, IL18, IL12A, IL12B, IL6, ARG1, TINAGL1
